alpha-fenchene (cpd23302) in ModelSEED biochemistry

formula C10H16, charge 0, mass 136.0; SMILES C=C1CC2CCC1C2(C)C; InChIKey XCPQUQHBVVXMRQ-UHFFFAOYSA-N

MetaCyc CPD-12222

Formed in:
- Fenchyl alcohol <=> H2O + alpha-fenchene (rxn21596)
Consumed in:
- NADP + 2 O2 + H+ + alpha-fenchene => H2O + NADPH + CO2 + alpha-fenchocamphorone (rxn21598)
- 2 O2 + alpha-fenchene => H2O + CO2 + alpha-fenchocamphorone (rxn46644)